Organism: Homo sapiens

Regulation collected from pathway and interaction resources:
MAPK9 (Mitogen-activated protein kinase 9) acts on [this gene product] [HPRD, PhosphoPoint, SPIKE; PMID 16189514, 16713569]
FOXP3 (Forkhead box protein P3) regulates transcription of [this gene product] [HTRIdb; PMID 20554955]
STAT6 (Signal transducer and activator of transcription 6) regulates transcription of [this gene product] [PAZAR; PMID 21828071]
Binding partners, no direction known: COIL [HPRD, SPIKE; PMID 16713569]; MDFI [HPRD, InnateDB, SPIKE; PMID 16189514, 16713569]; SEPHS1 [HuRI, IntAct; PMID 21516116, 25416956, 32296183]; SORBS3 [HPRD, SPIKE; PMID 16189514, 17145710]; TNIP1 [HuRI, IntAct; PMID 25416956, 32296183]; TRAF2 [HPRD, IntAct, SPIKE; PMID 16189514, 25416956, 16713569]; ZBTB1 [HuRI, IntAct; PMID 20211142, 32296183]; ZBTB2 [HINT, HuRI, IntAct; PMID 33961781, 32296183]

Intercellular roles and location: intracellular

Target: ZBTB25
Identifier: P24278
Protein name: Zinc finger and BTB domain-containing protein 25